# cobalt-precorrin-6B (C15)-methyltransferase [decarboxylating]
EC 2.1.1.196
Class: Transferases > Transferring one-carbon groups > Methyltransferases
Systematic name: S-adenosyl-L-methionine:precorrin-6B C15-methyltransferase (C-12-decarboxylating)
Also called: cbiT (gene name); S-adenosyl-L-methionine:precorrin-7 C15-methyltransferase (C-12-decarboxylating); cobalt-precorrin-7 (C15)-methyltransferase [decarboxylating]

[Reaction]
  S-adenosyl-L-methionine + cobalt-precorrin-6B = S-adenosyl-L-homocysteine + cobalt-precorrin-7 + CO2

[Reactions in KEGG]
  Cobalt-dihydro-precorrin 6 + S-Adenosyl-L-methionine <=> Cobalt-precorrin 7 + S-Adenosyl-L-homocysteine + CO2 (R07774)

[Substrates]
  S-adenosyl-L-methionine; cobalt-precorrin-6B

[Products]
  S-adenosyl-L-homocysteine; cobalt-precorrin-7; CO2

[Pathways]
  Porphyrin metabolism (map00860)
  Metabolic pathways (map01100)

[Comment]
  This enzyme, which participates in the anaerobic (early cobalt insertion) adenosylcobalamin biosynthesis pathway, catalyses both methylation at C-15 and decarboxylation of the C-12 acetate side chain of cobalt-precorrin-6B. The equivalent activity in the aerobic adenosylcobalamin biosynthesis pathway is catalysed by the bifunctional enzyme EC 2.1.1.132, precorrin-6B C5,15-methyltransferase (decarboxylating).

[Orthologs]
  precorrin-6B C5,15-methyltransferase / cobalt-precorrin-6B C5,C15-methyltransferase (cobL-cbiET, K00595)
  cobalt-precorrin-6B (C15)-methyltransferase (cbiT, K02191)

[History]
  EC 2.1.1.196 created 2010, modified 2013

[References]
  Keller JP et al. The crystal structure of MT0146/CbiT suggests that the putative precorrin-8w decarboxylase is a methyltransferase. Structure 10:1475-87 (2002) PMID:12429089
  Santander PJ et al. Structural characterization of novel cobalt corrinoids synthesized by enzymes of  the vitamin B12 anaerobic pathway. Bioorg Med Chem 14:724-31 (2006) PMID:16198574
  Moore SJ et al. Elucidation of the anaerobic pathway for the corrin component of cobalamin (vitamin B12). Proc Natl Acad Sci U S A 110:14906-11 (2013) PMID:23922391
